Organism: Mus musculus

Receptors in cell-cell communication lists:
1. Tmem219 (Insulin-like growth factor-binding protein 3 receptor): listed by CellChatDB v2, ConnectomeDB2025; IGFBP signalling; secreted signaling; inferred from the human pair; PMID 35115561, 20353938
2. D3Z6H6: listed by OmniPath ligrecextra; PMID 20353938
3. Igf1 (Insulin-like growth factor 1): listed by OmniPath ligrecextra; inhibition; PMID 9446566, 22578544, 10407151, 11600567, 12735930, 1383255, 9497324, 10823924
4. Igf2 (Insulin-like growth factor 2): listed by OmniPath ligrecextra; inhibition; PMID 9446566, 22578544, 10407151, 11749962, 11600567, 9497324
5. Igfl (Insulin growth factor-like family member): listed by OmniPath ligrecextra; inhibition

Ligand: Igfbp3
Protein name: Insulin-like growth factor-binding protein 3